MNXR102384: PASYN HP

Reaction: sn-glycerol 3-phosphate + myristoyl-[acyl-carrier protein] + 19 carbon cyclopropane-ACP = 2 acyl carrier protein + Phosphatidic acid Hp specific
Not balanced or not checked.
Compounds:
- sn-glycerol 3-phosphate (MNXM66; chebi:57597), C3H7O6P, charge -2, SMILES O=P([O-])([O-])OC[C@H](O)CO
- myristoyl-[acyl-carrier protein] (MNXM728548; chebi:50651), C14H27OS*, charge 0, SMILES [*]SC(=O)CCCCCCCCCCCCC
- 19 carbon cyclopropane-ACP (MNXM91847; biggM:c190cACP)
- acyl carrier protein (named as in the source reaction)
- Phosphatidic acid Hp specific (MNXM7646; biggM:pa_Hp)

The same reaction in each source database:
- BiGG PASYN_HP (PASYN HP): 2 Acyl carrier protein + Phosphatidic acid Hp specific = Glycerol 3-phosphate + Myristoyl-ACP (n-C14:0ACP) + 19 carbon cyclopropane-ACP
